Cobalt-precorrin 3 (cpd08369) in ModelSEED biochemistry

formula C43H40CoN4O16, charge -8, mass 929.0; SMILES C/C1=C2/N=C(C=C3N=C(C=C4[N-]C(=C(CCC(=O)[O-])C4CC(=O)[O-])Cc4[n-]c1c(CC(=O)[O-])c4CCC(=O)[O-])[C@@H](CCC(=O)[O-])[C@]3(C)CC(=O)[O-])[C@@H](CCC(=O)[O-])[C@]2(C)CC(=O)[O-].[Co+2]; InChIKey FKTVLCPLZMVWHD-LPFAUARPSA-E

Synonyms: Co-precorrin-3; cobalt-precorrin-3; {3,3',3'',3'''-[(7S,8S,12S,13S)-3,8,13,17-tetrakis(carboxymethyl)-8,13,15-trimethyl-3,7,8,12,13,20-hexahydroporphyrin-2,7,12,18-tetrayl-kappa(4)N(21),N(22),N(23),N(24)]tetrapropanoato(10-)}cobaltate(6-)

KEGG C11539; MetaCyc CPD-9040; ChEBI 60060; BiGG copre3

Formed in:
- S-Adenosyl-L-methionine + H+ + Cobalt-precorrin 2 <=> S-Adenosyl-homocysteine + Cobalt-precorrin 3 (rxn04046, EC 2.1.1.151)
- S-Adenosyl-homocysteine + H+ + Cobalt-precorrin 4 => S-Adenosyl-L-methionine + Cobalt-precorrin 3 (rxn04047, EC 2.1.1.131)
- 2 H+ + Cobalt-factor III <=> Cobalt-precorrin 3 (rxn13973)
- S-Adenosyl-L-methionine + cobalt-dihydrosirohydrochlorin <=> S-Adenosyl-homocysteine + H+ + Cobalt-precorrin 3 (rxn42629)
- Cobalt-factor III + Donor-H2 <=> Cobalt-precorrin 3 + Acceptor (rxn48543)
- S-Adenosyl-L-methionine + Co-precorrin-2 => S-Adenosyl-homocysteine + H+ + Cobalt-precorrin 3 (rxn49178)